cAMP is a universal second messenger
Regulating the ubiquitin/proteasome pathway via cAMP-signaling: neuroprotective potential. He Huang, et al. Cell Biochem Biophys. ;67(1):55-66. PMC3758793, Figure 1

cAMP is a universal second messenger. cAMP is generated by transmembrane adenylate cyclases (tmACs) linked to and activated by G-protein coupled (GPC) receptors. These tmACs stimulate cAMP-signaling in response to extracellular factors. The soluble AC (sAC) is modulated by calcium and bicarbonate, and mediates cAMP-signaling in response to intracellular signals. Localized cAMP synthesis by the different ACs as well as the rapid hydrolysis of cAMP by phosphodiesterases (PDEs) support the cAMP microdomain model of action. Accordingly, cAMP triggers downstream events in a discrete localized manner, via its two targets: cAMP-dependent protein kinases (PKAs) and Exchange proteins activated by cAMP (Epac). Specific A-kinase anchoring proteins (AKAPs) form complex “transduceosomes” by reversibly binding GPC receptors, ACs, PDEs, PKAs, Epacs, and other molecules, such as mRNAs of several nuclear-encoded mitochondrial proteins. AKAPs provide for efficient and regulated spatiotemporal subcellular compartmentalization of cAMP signaling. Targeting the various steps within the cAMP-signaling pathway (blue boxes) with specific drugs (yellow boxes), will provide a means for regulating protein turnover by the UPP (green boxes), by manipulating levels and phosphorylation of its components, such as the ubB gene, shuttling factors (p62/sqstm1 and p97), E3 ligases (CHIP, atrogin-1, MuRF-1), and subunits of the 26S proteasome. Development of new, more specific and efficient agents to modulate cAMP-signaling will have a critical beneficial impact on human disease conditions linked to deregulated protein degradation by the UPP.
